Intrinsic and extrinsic apoptotic pathways and confirmed target genes of miR-106a
Overview of miR-106a Regulatory Roles: from Cancer to Aging. Maryam Daneshpour, et al. Bioengineering (Basel). 2023 Aug;10(8). PMC10451182, F2

Intrinsic and extrinsic apoptotic pathways and confirmed target genes of miR-106a. The extrinsic pathway is mediated by death ligands and death receptors, including FASL and FAS. Activation of death receptors initiates a series of reactions with final stimulation of caspases 3, 6, and 7, resulting in apoptosis. miR-106a can hinder apoptosis by suppressing multiple members of this pathway, including FAS, PTEN, and caspase-8, -3, and -7. The intrinsic pathway incorporates mitochondria in promoting apoptosis. Activating this pathway in response to different stresses, such as oncogenic activity, stimulates mitochondrial membrane proteins to release cytochrome C into the cytoplasm. Recruiting Apaf-1 and cytochrome C, procaspase-9 forms the apoptosome complex and converts to active caspase-9. By activating other apoptotic caspases, the cell consequently heads to apoptosis. miR-106a overexpression inhibits this pathway via targeting Bim, Mcl-1, and caspase-9 in different cancers. (Created with BioRender.com, accessed on 14 December 2022). Apaf-1, apoptotic peptidase activating factor 1; Bak, Bcl-2-antagonist killer; Bax, Bcl-2-associated x protein; Bcl-2, B-cell lymphoma 2; Bcl-x, B-cell lymphoma-extra-large; Bid, BH3 interacting-domain death agonist; Bim, Bcl-2 interacting mediator of cell death; DISC, death-inducing signaling complex; FADD, FAS-associated death domain; FAF-1, FAS-associated factor 1; FASL, FAS ligand; Mcl-1, myeloid cell leukemia 1; PTEN, phosphatase and tensin homolog deleted on chromosome 10; TNF, tumor necrosis factor; TRAIL, TNF-related apoptosis-inducing ligand

Automatic matches of the figure's words to Homo sapiens gene names (unchecked): FAS, FAF1, FADD, TNF, PTEN, BID, BAX
